A KEGG ortholog group

Diseases
* Frontonasal dysplasia (H00528)

Functional classification
* KEGG Orthology (KO) > Brite Hierarchies > Protein families: genetic information processing > Transcription factors
* Transcription factors > Eukaryotic type > Helix-turn-helix > Homeo domain Paired-related

This ortholog is ALX homeobox protein 1.
KEGG ortholog K09334
Symbol: ALX1, CART1

Genes in model organisms
* Homo sapiens (human): ALX1
* Mus musculus (house mouse): Alx1
* Rattus norvegicus (rat): Alx1
* Danio rerio (zebrafish): alx1

References
* Cai RL. Human CART1, a paired-class homeodomain protein, activates transcription through palindromic binding sites. Biochem Biophys Res Commun 250:305-11 (1998) PMID:9753625
